MNXR206072: reaction in the MetaNetX namespace

Reaction: (2S)-methylsuccinyl-CoA (MNXM1105876) + 5 H(+) (MNXM1) = 2-ethylpropanedioyl-CoA (MNXM1554698)
Mass and charge balanced.
Compounds:
- (2S)-methylsuccinyl-CoA (MNXM1105876; chebi:84866), C26H37N7O19P3S, charge -5, SMILES C[C@@H](CC(=O)[O-])C(=O)SCCNC(=O)CCNC(=O)[C@H](O)C(C)(C)COP(=O)([O-])OP(=O)([O-])OC[C@H]1O[C@@H](N2C=NC3=C2N=CN=C3N)[C@H](O)[C@@H]1OP(=O)([O-])[O-]
- H(+) (MNXM1; mnx:PROTON), H, charge 1, SMILES [H+]
- 2-ethylpropanedioyl-CoA (MNXM1554698; hmdb:HMDB0301613), C26H42N7O19P3S, charge 0, SMILES CCC(C(=O)O)C(=O)SCCNC(=O)CCNC(=O)C(O)C(C)(C)COP(=O)(O)OP(=O)(O)OCC1OC(N2C=NC3=C(N)N=CN=C32)C(O)C1OP(=O)(O)O

The same reaction in each source database:
- VMH METHSUCCOAc: Ethylmalonyl Coenzyme A => Methyl-Succinyl Coenzyme A
